EC 2.7.1.84: alkylglycerone kinase

Class: Transferases (EC 2.-.-.-) > Transferring phosphorus-containing groups (EC 2.7.-.-) > Phosphotransferases with an alcohol group as acceptor (EC 2.7.1.-)
Reaction catalysed:
- O-alkylglycerone + ATP = a 1-O-alkylglycerone 3-phosphate + ADP + H(+)
Rhea reactions: O-alkylglycerone + ATP = a 1-O-alkylglycerone 3-phosphate + ADP + H(+) (RHEA:23088)
